Relations between molecules in a Homo sapiens pathway from PathBank.
Pathway Commons derived these pairs by rule from the database's reactions. Any PMIDs belong to those reactions, and may not test the pair.

GOT1 catalyses a step that precedes the step catalysed by FARSA, FARSB; PAH [PMID 9450897, 10727395]; TAT [PMID 6128088, 7460273, 7999802, 27827456].
GSTZ1 catalyses a step that precedes the step catalysed by FAH [PMID 1998338, 2195095, 5027618, 8364576, 9396740, 10373324 and 5 more].
HGD catalyses a step that precedes the step catalysed by GSTZ1 [PMID 8782815, 9396740, 10373324, 10876237, 11327815, 12852784 and 4 more].
HPD catalyses a step that precedes the step catalysed by HGD [PMID 3037254, 5487549, 8782815, 9728330, 10876237, 10942115 and 8 more].
PAH catalyses a step that precedes the step catalysed by TAT [PMID 3298976, 6128088, 7999802, 8889590, 9642259, 16602095 and 2 more]; YARS1 [PMID 3298976, 8889590, 9642259, 14671330, 16429158].
TAT catalyses a step that precedes the step catalysed by FARSA, FARSB, PAH, YARS1; GOT1 [PMID 6128088, 7460273, 7999802, 27827456]; HPD [PMID 3037254, 5487549, 6128088, 7999802, 9728330, 10942115 and 7 more].
Each of water, 4-fumarylacetoacetic acid is consumed under control of FAH.
dioxygen is consumed under control of HGD, HPD.
4-hydroxyphenylpyruvic acid is consumed under control of HPD, TAT.
Each of L-glutamic acid, keto-phenylpyruvic acid, 2-oxoglutaric acid is consumed under control of GOT1, TAT.
L-phenylalanine is consumed under control of FARSA, FARSB, GOT1, IL4I1, TAT; PAH [PMID 9450897, 10727395].
L-tyrosine is consumed under control of IL4I1, YARS1; TAT [PMID 1973834].
homogentisic acid is consumed under control of HGD.
4-maleylacetoacetic acid is consumed under control of GSTZ1.
sapropterin is consumed under control of PAH.
Each of water, 4-fumarylacetoacetic acid is used to produce acetoacetic acid, fumaric acid.
dioxygen is used to produce 4-maleylacetoacetic acid, carbon dioxide, homogentisic acid.
4-hydroxyphenylpyruvic acid is used to produce 2-oxoglutaric acid, L-tyrosine, carbon dioxide, homogentisic acid.
L-glutamic acid is used to produce 2-oxoglutaric acid, L-phenylalanine, L-tyrosine.
L-phenylalanine is used to produce 4a-hydroxytetrahydrobiopterin [PMID 9450897, 10727395]; L-glutamic acid, ammonia, hydrogen peroxide, keto-phenylpyruvic acid; adenosine 5'-monophosphate [PMID 911815, 1874447, 1998498, 2176490, 2785919, 3170595 and 23 more]; L-tyrosine [PMID 3298976, 4074362, 9450897, 10727395].
L-tyrosine is used to produce 4-hydroxyphenylpyruvic acid, L-glutamic acid, ammonia, hydrogen peroxide; adenosine 5'-monophosphate [PMID 911815, 1874447, 1998498, 2176490, 2785919, 3170595 and 23 more].
keto-phenylpyruvic acid is used to produce 2-oxoglutaric acid, L-phenylalanine.
2-oxoglutaric acid is used to produce 4-hydroxyphenylpyruvic acid, L-glutamic acid, keto-phenylpyruvic acid.
homogentisic acid is used to produce 4-maleylacetoacetic acid.
4-maleylacetoacetic acid is used to produce 4-fumarylacetoacetic acid.
sapropterin is used to produce 4a-hydroxytetrahydrobiopterin, L-tyrosine.
FAH controls production of acetoacetic acid, fumaric acid.
Each of FARSA, FARSB, YARS1 controls production of adenosine 5'-monophosphate.
GOT1 controls production of 2-oxoglutaric acid, L-glutamic acid, L-phenylalanine, keto-phenylpyruvic acid.
GSTZ1 controls production of 4-fumarylacetoacetic acid.
HGD controls production of 4-maleylacetoacetic acid.
HPD controls production of carbon dioxide, homogentisic acid.
IL4I1 controls production of 4-hydroxyphenylpyruvic acid, keto-phenylpyruvic acid; ammonia, hydrogen peroxide [PMID 17356132].
PAH controls production of 4a-hydroxytetrahydrobiopterin [PMID 8889590, 9450897, 9642259, 10727395]; L-tyrosine [PMID 9450897, 10727395].
TAT controls production of 2-oxoglutaric acid, 4-hydroxyphenylpyruvic acid, L-glutamic acid, L-phenylalanine, keto-phenylpyruvic acid; L-tyrosine [PMID 1973834].
water reacts with 4-fumarylacetoacetic acid.
dioxygen reacts with 4-hydroxyphenylpyruvic acid, homogentisic acid.
4-hydroxyphenylpyruvic acid reacts with L-glutamic acid.
L-glutamic acid reacts with keto-phenylpyruvic acid.
L-phenylalanine reacts with 2-oxoglutaric acid, sapropterin.
L-tyrosine reacts with 2-oxoglutaric acid.
Found in complexes with one another: FARSA, FARSB [PMID 14681455, 20223217].

Genes (11): FAH, FARSA, FARSB, GOT1, GSTZ1, HGD, HPD, IL4I1, PAH, TAT, YARS1
Small molecules (19): 2-oxoglutaric acid; 4-fumarylacetoacetic acid; 4-hydroxyphenylpyruvic acid; 4-maleylacetoacetic acid; 4a-hydroxytetrahydrobiopterin; L-glutamic acid; L-phenylalanine; L-tyrosine; acetoacetic acid; adenosine 5'-monophosphate; ammonia; carbon dioxide; dioxygen; fumaric acid; homogentisic acid; hydrogen peroxide; keto-phenylpyruvic acid; sapropterin; water

Pathway: Phenylalanine and Tyrosine Metabolism